MARCH5: innate immunity interactions
Curated in InnateDB. Organism: Homo sapiens.

MARCH5 interacts with MAVS (physical association). affinity chromatography technology, PMID 21625535; coimmunoprecipitation, epithelial cell, embryonic kidney cell line, PMID 26246171